Organism: Homo sapiens
Source: PhosphoSitePlus regulatory sites

Modified sites with a known effect (1):
- S159 phosphorylation: ELLLGRTsPSKNYNM | function: molecular association, regulation | process: cell growth, altered | protein binding: CAF-1A (induced) | PMID 9820826

Protein: BTG1 (BTG anti-proliferation factor 1)
Protein type: Cell cycle regulation; Oncoprotein
UniProt: P62324
